RHEB: pathway-derived functional interactions
Reactome functional interaction network. Organism: Homo sapiens.

- RHEB acts on [activation, same complex, same reaction, shared input] MLST8, MTOR, RPTOR.
- RHEB acts on [activation] DEPTOR, FKBP1A.
- RHEB inhibits (-) [inhibition, same complex, shared input] YWHAB.
- RHEB is acted on by [activation, catalysis] TSC1.
- RHEB is acted on by [activation] CASTOR1, CASTOR2, SAMTOR, SESN1, SESN2, TSC2.
- RHEB is acted on by [catalysis, same reaction] AKT1.
- RHEB is acted on by [catalysis] PRKAA1, PRKAA2, PRKAB1, PRKAB2, PRKAG1, PRKAG2, PRKAG3.
- RHEB is functionally linked, without direction, to [activation, catalysis, inhibition] EIF4E, EIF4EBP1, RPS6KB1.
- RHEB is functionally linked, without direction, to [activation, inhibition, same complex, same reaction, shared input] AKT1S1.
- RHEB is functionally linked, without direction, to [activation, inhibition] DEPDC5, ITFG2, KICS2, KPTN, MIOS, NPRL2, NPRL3, SEC13, SEH1L, SZT2, WDR24, WDR59.
- RHEB is functionally linked, without direction, to [catalysis, inhibition] MAF1.
- RHEB is functionally linked, without direction, to [same complex, same reaction, shared input] LAMTOR1, LAMTOR2, LAMTOR3, LAMTOR4, LAMTOR5, RRAGA, RRAGB, RRAGC, RRAGD, SLC38A9.
- RHEB is functionally linked, without direction, to [same complex, shared input] ATG101, ATG13, ATP6V0B, ATP6V0C, ATP6V0D1, ATP6V0D2, ATP6V0E1, ATP6V0E2, ATP6V1A, ATP6V1B1, ATP6V1B2, ATP6V1C1, ATP6V1C2, ATP6V1D, ATP6V1E1, ATP6V1E2, ATP6V1F, ATP6V1G1, ATP6V1G2, ATP6V1G3, ATP6V1H, BNIP3, RB1CC1, TCIRG1, ULK1.